PTPMT1 (Homo sapiens): relations recorded in Comparative Toxicogenomics Database
Pathway Commons computed the links between genes from records about chemicals. Many just mean that two genes share a chemical or a treatment in the cited papers.

PTPMT1 has its expression controlled by INS [PMID 28628672].
PTPMT1 has its state changed by ABCB1 [PMID 25728017, 28903495]; ALAD [PMID 16341691, 19515364, 20510440, 28903495, 30025905, 30081045]; ALDH2 [PMID 28212632, 28903495]; BACH1 [PMID 28903495, 36096218]; GCLM [PMID 25728017, 28903495]; GSTT1 [PMID 25728017, 28903495]; HECTD4 [PMID 28212632, 28903495]; MT2A [PMID 22005883, 28903495]; MYL2 [PMID 28212632, 28903495]; SLC11A2 [PMID 25483413, 28903495]; SLC4A7 [PMID 17687451, 28903495]; STIM1 [PMID 24953315, 28903495]; TRPC1 [PMID 24953315, 28903495]; VDR [PMID 19515364, 20692022, 23433214, 28903495].
PTPMT1 is affected by 3-isobutyl-1-methyl-7H-xanthine [PMID 28628672]; 4,4'-sulfonyldiphenol [PMID 28628672]; Lactic Acid [PMID 30851411]; N-methyl-4-phenylpyridinium [PMID 24810058]; acrylamide [PMID 32763439]; all-trans-retinoic acid [PMID 21934132, 33167477]; alpha phellandrene [PMID 25075043]; aristolochic acid A [PMID 33212167]; benzo[a]pyrene [PMID 26238291, 27901495]; benzo[a]pyrene diol epoxide I [PMID 19150397]; copper(II) sulfate [PMID 19549813]; dexamethasone [PMID 28628672]; doxorubicin [PMID 29803840]; indometacin [PMID 28628672]; ivermectin [PMID 32959892]; lead(0) [PMID 28903495]; methylmercury chloride [PMID 28001369]; potassium chromate [PMID 22714537]; quercetin [PMID 21632981]; sunitinib [PMID 31533062]; temozolomide [PMID 31758290]; tunicamycin [PMID 29453283].